Protein: Tcap (titin-cap)
Species: Mus musculus
Database: PhosphoSitePlus regulatory sites
Protein type: Motility/polarity/chemotaxis
UniProt: O70548

Modified sites with a known effect (2):
- S157 phosphorylation: GPLRRTLsRSMSQEA | domain Telethonin | function: protein stabilization; ubiquitination | note: inhibits ubiquitination | PMID 34566695
- S161 phosphorylation: RTLSRSMsQEAQRG_ | domain Telethonin | function: protein stabilization; ubiquitination | note: inhibits ubiquitination | PMID 34566695
